Candidate Homo sapiens genes, from OCR of the figure and alias matching: RPE, RGR, LRAT

Caption: The visual pigment cycle reactions in vertebrate and invertebrate photoreceptors: (A) Pathways for visual pigment regeneration in the vertebrate retina, including both the classical and non-classical pathways. A cone photoreceptor (dark blue) and its' interactions with the muller glial cells (magenta) and Retinal pigment epithelium (RPE, light blue). Red arrows with red text annotation indicate enzyme mediated reactions and their respective enzymes. The classical pathway occurs via the RPE, all-trans-retinol is taken up by IRBP into the RPE, where LRAT, RPE65, and 11-cis-RDH mediates its conversion to 11-cis-retinal which is then taken up by the photoreceptor via IRBP again, which reassociated with the apo-opsin. The intrinsic light mediated pathway combining all-trans-RAL with phosphatidylethanolamine (PE) to form all-trans-N-retinyl-PE (N-retPE), which is then converted to 11-cis-retinal via a blue photon. Light mediated pigment regeneration can occur both in Müller cells and RPE, whereby all-trans retinal is converted to 11-cis retinal mediated by RGR opsin and the absorption of a photon. Stores of 11-cis-retinoids as well as all-trans-RE are present in both the RPE and Müller cells. (B) Summary of the visual pigment cycle in invertebrates. The invertebrate visual pigment, 3-OH 11-cis retinal is a bistable pigment, and remains associated to the opsin, upon absorption of a second photon, it can convert back from 3-OH all-trans retinal to 3-OH 11-cis retinal. An external pathway is only required in conditions in which the animal is calorie restricted. This pathway is mediated by the retinal pigment cells that surround the rhabdomeres and involves the Photoreceptor retinol dehydrogenase (PDH) and retinol dehydrogenase B (RDHB) enzymes.
Paper: Transduction and Adaptation Mechanisms in the Cilium or Microvilli of Photoreceptors and Olfactory Receptors From Insects to Humans. Fatima Abbas, et al. Front Cell Neurosci. 2021;15:662453. PMC8046925, F6
Pathway figure: Visual pigment cycle reactions in vertebrate and invertebrate photoreceptors: (A) Pathways for visual pigment regeneration in the vertebrate retina, including both the classical and non-classical pathways
